Organism: Homo sapiens

Regulation collected from pathway and interaction resources:
GSC (Homeobox protein goosecoid) induces transcription of [this gene product] [GEREDB, TRRUST, DoRothEA confidence D; PMID 9441739]

Intercellular roles and location: intracellular

Target: GSC2
Identifier: O15499
Protein name: Homeobox protein goosecoid-2